Acetaminophen and NAPQI are Toxic to Auditory Cells via Oxidative and Endoplasmic Reticulum Stress-dependent Pathways
Acetaminophen and NAPQI are Toxic to Auditory Cells via Oxidative and Endoplasmic Reticulum Stress-dependent Pathways. Gilda M. Kalinec, et al. Hear Res. ;313:26-37. PMC4084927, F10

There are three major pathways mediated by the ER-resident transmembrane proteins ATF6, IRE1 and PERK. ERS increases GRP78 expression in the ER, and induces activation of one or more of the signaling pathways. After activation, ATF6 translocates to the Golgi, where it is cleaved by the Sit-1 and Sit-2 proteins releasing a 50-kDa transcription factor that translocates to the nucleus and bind ER stress response elements (ERSE). Activation of IRE1 causes IRE1-mediated splicing of XBP1 mRNA. Translation of spliced XBP1 mRNA produces a transcription factor that up regulates target genes via the ERSE promoter. Once stimulated, PERK phosphorylates eIF2α inhibiting protein translation. p-eIF2α enhances translation of ATF4, which induces expression of CHOP. CHOP, in turn, down regulates the expression of the anti-apoptotic protein Bcl-2, initiating mitochondria mediated apoptosis (not shown). As described in Results, APAP and NAPQI stimulates PERK-mediated pathway, but while APAP activates oxidative stress responses and increases levels of p-eIF2α, NAPQI decreases ROS production and p-eIF2α levels. Neither APAP nor NAPQI stimulate ATF4-mediated signaling, suggesting that they induce apoptosis via a different pathway.

Text mining of the figure suggests these Homo sapiens genes: ATF6, EIF2A, XBP1, ATF4
Text mining of the figure suggests these Mus musculus genes: Atf6, Eif2a, Xbp1
